CHN1 (Homo sapiens): relations recorded in Comparative Toxicogenomics Database
Gene-to-gene relations here were derived automatically, often by joining two papers through a shared chemical. They need not mean that one gene acts on the other.

CHN1 has its expression controlled by NOG [PMID 27188386].
CHN1 has its state changed by AQP7 [PMID 11972053, 32406909]; AQP9 [PMID 11972053, 19341753, 32406909]; AS3MT [PMID 28537708, 32406909]; CTSL [PMID 23968587, 32406909]; GSTO1 [PMID 16930657, 32406909]; PNP [PMID 12928150, 19248796, 32406909]; SLCO1B1 [PMID 16479312, 32406909].
CHN1 is affected by 17beta-estradiol [PMID 20660070]; 8-Br-cAMP [PMID 22079614]; CGP 52608 [PMID 28238834]; Copper [PMID 20971185]; acrolein [PMID 32699268]; aflatoxin B1 [PMID 30157460]; alpha-pinene [PMID 32699268]; arsenite(3-) [PMID 32406909]; benzo[a]pyrene [PMID 27901495]; bisphenol A [PMID 25181051, 27685785, 30816183, 31601247, 32156529]; cisplatin [PMID 27392435]; cobalt dichloride [PMID 19320972]; coumestrol [PMID 19167446]; cyclosporin A [PMID 20106945, 25562108, 27989131]; cytarabine [PMID 21198554]; deguelin [PMID 33512557]; deoxynivalenol [PMID 31863870]; dorsomorphin [PMID 27188386]; doxorubicin [PMID 29803840]; fulvestrant [PMID 31601247]; nickel atom [PMID 25583101]; ozone [PMID 32699268]; paracetamol [PMID 26690555]; phenylmercury acetate [PMID 26272509, 27188386]; progesterone [PMID 20660070].
CHN1 is affected by sulforaphane [PMID 31838189]; taurine [PMID 16579726]; temozolomide [PMID 31758290]; trichostatin A [PMID 24935251]; urethane [PMID 28818685]; volatile organic compound [PMID 32699268]; zidovudine [PMID 16894629].
CHN1 is in a complex with G3BP1; RORA.